A human signalling or metabolic network element (an asterisk marks a variant)

## Definition
Trihydroxycholestanoyl-CoA -- AMACR >> ACOX2 >> HSD17B4 >> SCP2*

## Steps
(1) Trihydroxycholestanoyl-CoA ((25R)-3alpha, 7alpha, 12alpha-Trihydroxy-5beta-cholestan-26-oyl-CoA) is processed by AMACR, then ACOX2, then HSD17B4.
(2) The mutant SCP2* fails to act on the product of HSD17B4.

## Variants
- 6342v1 (SCP2*)  SCP2 deficiency

## Metabolites
- (25R)-3alpha,7alpha,12alpha-Trihydroxy-5beta-cholestan-26-oyl-CoA (C15613)

## Genes
- AMACR; alpha-methylacyl-CoA racemase (GeneID 23600)
- ACOX2; acyl-CoA oxidase 2 (GeneID 8309)
- HSD17B4; hydroxysteroid 17-beta dehydrogenase 4 (GeneID 3295)
- SCP2; sterol carrier protein 2 (GeneID 6342)

This network is SCP2 deficiency in beta-oxidation.
KEGG network element N00780, Homo sapiens
Type: Variant

## Network maps
- beta-Oxidation in peroxisome (nt06021)

## Diseases
- Peroxisomal beta-oxidation enzyme deficiency (H00407)
- Leukoencephalopathy with dystonia and motor neuropathy (H00874)

## References
- Ferdinandusse S et al. Mutations in the gene encoding peroxisomal sterol carrier protein X (SCPx) cause leukencephalopathy with dystonia and motor neuropathy. Am J Hum Genet 78:1046-52 (2006) doi:10.1086/503921
